Reaction: 1-hydroxy-2-naphthoate + H(+) + O2 = trans-2-carboxybenzylidenepyruvic acid
Mass and charge balanced.
Compounds:
- 1-hydroxy-2-naphthoate (MNXM1091677; chebi:15992), C11H7O3, charge -1, SMILES O=C([O-])C1=CC=C2C=CC=CC2=C1O
- H(+) (MNXM1; mnx:PROTON), H, charge 1, SMILES [H+]
- O2 (MNXM735438; chebi:15379), O2, charge 0, SMILES O=O
- trans-2-carboxybenzylidenepyruvic acid (MNXM735667; chebi:15612), C11H8O5, charge 0, SMILES O=C(O)C(=O)/C=C/C1=C(C(=O)O)C=CC=C1

The same reaction in each source database:
- KEGG: 1-Hydroxy-2-naphthoate + Oxygen <=> (3E)-4-(2-Carboxyphenyl)-2-oxobut-3-enoate
- MetaCyc: dioxygen + 1-hydroxy-2-naphthoate => H+ + (3E)-4-(2-carboxyphenyl)-2-oxobut-3-enoate
- ModelSEED: O2 + 1-Hydroxy-2-naphthoate = H+ + trans-2'-Carboxybenzalpyruvate

Names: 1-hydroxy-2-naphthoate:oxygen 1,2-oxidoreductase (decyclizing); 1-Hydroxy-2-naphthoate:oxygen 1,2-oxidoreductase (decyclizing); 1-hydroxy-2-naphthoate 1,2-dioxygenase; 1-hydroxy-2-naphthoate dioxygenase; 1-hydroxy-2-naphthoate-degrading enzyme; 1-hydroxy-2-naphthoic acid dioxygenase; R03466
EC numbers: 1.13.11.38 (1-hydroxy-2-naphthoate 1,2-dioxygenase)
Source identifiers: KEGG R03466, MetaCyc 1.13.11.38-RXN, ModelSEED rxn02482
MetaNetX MNXR108191
